# PRKAA2+PRKAB2+PRKAG2
Organism: Homo sapiens
Identifier: complex of O43741_P54646_Q9UGJ0

Regulation collected from pathway and interaction resources:
1. STK11 (Serine/threonine-protein kinase STK11) activates PRKAA2+PRKAB2+PRKAG2 [SPIKE; PMID 15509864, 15661536]

Intercellular roles and location: intracellular, receptor